Lipoprotein biosynthesis (signal peptide cleavage) in Helicobacter pylori (strain Shi470)

Class: Protein modification

Member: Lipoprotein signal peptidase, gene lspA (HPSH_00360), UniProt B2UW72, EC 3.4.23.36
  Release of signal peptides from bacterial membrane prolipoproteins. Hydrolyzes -Xaa-Yaa-Zaa-|-(S,diacylglyceryl)Cys-, in which Xaa is hydrophobic (preferably Leu), and Yaa (Ala or Ser) and Zaa (Gly or Ala) have small, neutral side chains.
  Location: Cell inner membrane; Multi-pass membrane protein
  Evidence for the pathway: by sequence model
